Type: protein
Organism: Homo sapiens

Curated causal relations that act on it:
- GH1 (Somatotropin) up-regulates [this protein] by binding.
  Evidence (PMID 7984244; Homo sapiens): Hprl does not bind to the hgh receptor, but hgh binds to both the hghr and hprlr, and mutagenesis studies have shown that the receptor-binding sites on hgh overlap.
- PRL (Prolactin) up-regulates [this protein] by binding.
  Evidence (PMID 10585417; Homo sapiens): Prolactin-dependent signaling occurs as the result of ligand-induced dimerization of the [this protein] ([this protein]).

Regulated entity: PRLR
Identifier: P16471
Protein name: Prolactin receptor